Phospholipid metabolism in Ureaplasma parvum serovar 3 (strain ATCC 700970)

Class: Lipid metabolism

Member: Phosphate acyltransferase, gene plsX (UU206), UniProt Q9PQT7, EC 2.3.1.274
  a fatty acyl-[ACP] + phosphate = an acyl phosphate + holo-[ACP] [RHEA:42292]
  Location: Cytoplasm
  Function: Catalyzes the reversible formation of acyl-phosphate (acyl-PO(4)) from acyl-[acyl-carrier-protein] (acyl-ACP). This enzyme utilizes acyl-ACP as fatty acyl donor, but not acyl-CoA.
  Evidence for the pathway: by sequence model
Member: Glycerol-3-phosphate acyltransferase, gene plsY (UU405), UniProt Q9PQ85, EC 2.3.1.275
  an acyl phosphate + sn-glycerol 3-phosphate = a 1-acyl-sn-glycero-3-phosphate + phosphate [RHEA:34075]
  Location: Cell membrane; Multi-pass membrane protein
  Function: Catalyzes the transfer of an acyl group from acyl-phosphate (acyl-PO(4)) to glycerol-3-phosphate (G3P) to form lysophosphatidic acid (LPA). This enzyme utilizes acyl-phosphate as fatty acyl donor, but not acyl-CoA or acyl-ACP.
  Evidence for the pathway: by sequence model
